Organism: Homo sapiens
Source: miRTarBase
Content: experimentally tested microRNA to target interactions; genes are those of the organism named

Weak evidence from HITS-CLIP, PMID 19536157 (2):
PCYOX1L, SLC5A12

Weak evidence from HITS-CLIP, PMID 21572407 (1):
HHIP

Weak evidence from HITS-CLIP, PMID 23313552 (7):
CNBP SLC43A3 SLC6A5 SSR2 UBQLN1 VBP1 ZNF850

Weak evidence from HITS-CLIP, PMID 23706177 (1):
- F2RL2 (coagulation factor II thrombin receptor like 2)

Weak evidence from HITS-CLIP, PMID 23824327 (3):
SCOC, NFIA, DMXL1

Weak evidence from HITS-CLIP, PMID 27418678 (3):
- RNF216 (ring finger protein 216)
- SLC38A7 (solute carrier family 38 member 7)
- TFAM (transcription factor A, mitochondrial)

Weak evidence from PAR-CLIP, HITS-CLIP, PMID 21572407 (2):
- PPP2R5E (protein phosphatase 2 regulatory subunit B'epsilon)
- LONRF3 (LON peptidase N-terminal domain and ring finger 3)

Weak evidence from PAR-CLIP, PMID 20371350 (7):
TUBB2A EMC8 DEGS1 ERBIN QSER1 ZCCHC14 PTAR1

Weak evidence from PAR-CLIP, PMID 21572407 (18):
PNRC2 FOXN2 SUOX RLIM PHLPP2 RAB2B SPIRE1 SERTAD2 GDE1 PXK CLTA SEC63 SZRD1 MBD4 ZBTB43 DDIT4 PURG BRIX1

Weak evidence from PAR-CLIP, PMID 22012620 (7):
CNKSR2, ZNF468, CALM1, NR2E1, HIVEP2, IRF2, PSMG1

Weak evidence from PAR-CLIP, PMID 22100165 (3):
ACADSB TRIQK FAXC

Weak evidence from PAR-CLIP, PMID 22291592 (1):
VAMP1

Weak evidence from PAR-CLIP, PMID 23446348 (5):
- BZW1 (basic leucine zipper and W2 domains 1)
- IGF1 (insulin like growth factor 1)
- NOM1 (nucleolar protein with MIF4G domain 1)
- ZFAND6 (zinc finger AN1-type containing 6)
- ZNF793 (zinc finger protein 793)

Weak evidence from PAR-CLIP, PMID 23592263 (8):
MTAP, PPIA, AMOTL2, CRTAP, ALDH9A1, PTPN14, SHMT1, NAA40

Weak evidence from PAR-CLIP, PMID 24398324 (1):
KPNA5

Weak evidence from PAR-CLIP, PMID 26701625 (1):
DCBLD2

Weak evidence from PAR-CLIP, PMID 27292025 (7):
ZNF648, ESCO2, KLHDC7A, MAN1A2, SMN2, CCSER2, TLN1

microRNA: hsa-miR-4662a-3p
